Estrogen Regulation of Glucose Metabolism and Mitochondrial Function: Therapeutic Implications for Prevention of Alzheimer’s Disease
Estrogen Regulation of Glucose Metabolism and Mitochondrial Function: Therapeutic Implications for Prevention of Alzheimer’s Disease. Roberta Diaz Brinton. Adv Drug Deliv Rev. ;60(13-14):1504-1511. PMC2993571, F1

E2 increases key enzymes in the glycolytic pathway to promote generation of pyruvate and its conversion by pyruvate dehydrogenase (PDH) to acetyl-CoA to initiate and sustain the TCA cycle. Under metabolically challenging conditions (i.e. starvation, aging and neurodegeneration) neurons can utilize acetyl-CoA generated from ketone body metabolism (ketolysis), produced by the liver or under conditions of starvation in neighboring glial cells. This latter pathway is much less efficient and can inhibit residual glycolysis. In AD there is a generalized shift towards use of an alternative fuel, ketone bodies, and away from glycolytic energy production. E2 enhances the glycolytic/pyruvate/acetyl-CoA pathway to generate electrons required for oxidative phosphorylation and ATP generation to sustain utilization of glucose as the primary fuel source for the brain.
